SELP: innate immunity interactions
Curated in InnateDB. Organism: Homo sapiens.

- PTX3 physically interacts with SELP (physical interaction). solid phase assay, epithelial cell, ovary cell line, PMID 20208538; surface plasmon resonance, PMID 20208538
- SELP interacts with SERPING1 (physical association). affinity chromatography technology, PMID 14568956; coimmunoprecipitation, PMID 14568956
- SELP physically interacts with GP1BA (physical interaction). pull down, PMID 10499919; solid phase assay, PMID 10499919
- SELPLG physically interacts with SELP (physical interaction). surface plasmon resonance, PMID 19118202; solid phase assay, PMID 11081633
- SNX17 interacts with SELP (physical association). two hybrid, PMID 11237770
- VCAN interacts with SELP (physical association). solid phase assay, epithelial cell, renal cell carcinoma cell line, PMID 10950950